Schematic diagram reveals key genes and pathways involved in the heterosis formation of EFT
DNA Methylation and Subgenome Dominance Reveal the Role of Lipid Metabolism in Jinhu Grouper Heterosis. Yang Liu, et al. Int J Mol Sci. 2024 Sep;25(17). PMC11396105, F11

Schematic diagram reveals key genes and pathways involved in the heterosis formation of EFT. This regulatory network contained “Intake regulation”, “TCA cycle”, “Fatty acid synthesis”, “Fatty acid transport”, “Fatty acid oxidation”, “Lipolysis”, “EPA biosynthesis”, “Angiogenesis”, “Epidermal growth”, and “Myogenesis”. The up-regulated and down-regulated genes are shown in red and blue font, respectively. The star marks represented DNA-methylated regulation

Automatic matches of the figure's words to Homo sapiens gene names (unchecked): APOA1, APOB, VEGFA, APOF, MEGF8, FAS, SLC27A1, SLC27A4, SLC27A2, FGF12, SREBF1, ITGB3, ITGB4, BAAT, ACSBG2, ACACA, ACACB, FADS2, DGAT1, G0S2, POMC, FOXF2, IGFBP5, IGFBP7, IGFBP4
